Monocyte locomotion inhibitory factor
KEGG compound C18287
Also called: MLIF

Properties:
  Sequence: Met Gln Cys Asn Ser
  Type: Peptide
  Organism: Entamoeba histolytica

Pathways:
  Amoebiasis (map05146)

Cross-references:
  PubChem: 103061469
